3,4,15-triacetoxyscirpenol (cpd31774) in ModelSEED biochemistry

formula C21H28O8, charge 0, mass 408.447; SMILES CC(=O)OC[C@]12CCC(C)=C[C@H]1O[C@@H]1[C@H](OC(C)=O)[C@@H](OC(C)=O)[C@]2(C)C12CO2; InChIKey YWQOKOBRSAAKTG-AMTHWPQPSA-N

Synonyms: acetylanguidine

MetaCyc CPD-18413

Formed in:
- Acetyl-CoA + 3,15-diacetoxyscirpenol <=> CoA + 3,4,15-triacetoxyscirpenol (rxn48471)
Consumed in:
- 2 O2 + 2 Reduced flavin + 3,4,15-triacetoxyscirpenol <=> 2 H2O + 2 H+ + 2 Flavin + 7,8-dihydroxy-3,4,15-triacetoxyscirpenol (rxn43534)
- O2 + Reduced flavin + 3,4,15-triacetoxyscirpenol <=> H2O + H+ + Flavin + 3-acetylneosolaniol (rxn47546)